# Rocio viral encephalitis
KEGG disease H02171
Category: Viral infectious disease

Rocio viral encephalitis is an infection of the central nervous system caused by Rocio virus (ROCV), a flavivirus in the Flaviviridae family of +ssRNA viruses, and transmitted by Culex mosquitoes. ROCV was first isolated in 1975 in Brazil.

Pathogens
  Rocio virus

Parent group
  Mosquito-borne viral encephalitis

Classification
  Human diseases in ICD-11 classification > 01 Certain infectious or parasitic diseases > Viral infections of the central nervous system > 1C87  Rocio viral encephalitis
  Genome-based classification of infectious diseases > Viral infections > Infections caused by +ssRNA viruses

Cross-references
  ICD-11: 1C87

References
  Medeiros DB et al. Complete genome characterization of Rocio virus (Flavivirus: Flaviviridae), a Brazilian flavivirus isolated from a fatal case of encephalitis during an epidemic in Sao Paulo state. J Gen Virol 88:2237-46 (2007) doi:10.1099/vir.0.82883-0
